7-monohydroxyethylrutoside
Rattus norvegicus, Comparative Toxicogenomics Database, MeSH C522803

Interactions in context:
- 7-monohydroxyethylrutoside inhibits the reaction [Doxorubicin results in increased cleavage of and results in increased activity of CASP9 protein] (PMID 17285121)
- 7-monohydroxyethylrutoside inhibits the reaction [Doxorubicin results in increased cleavage of PARP1 protein] (PMID 17285121)
- 7-monohydroxyethylrutoside inhibits the reaction [Doxorubicin results in increased expression of TP53 protein] (PMID 17285121)
